Reaction: an N-acylethanolamine + a 2-acyl-1-Z-alk-1-enyl-sn-glycerol 3-phosphoate = an N-(acyl)ethanolamine plasmalogen + H2O
Not balanced or not checked.

The same reaction in each source database:
- MetaCyc: an N-(acyl)ethanolamine plasmalogen + H2O => a 2-acyl-1-Z-alk-1-enyl-sn-glycerol 3-phosphoate + an N-acylethanolamine + H+

Names: N-acetylphosphatidylethanolamine-hydrolyzing phospholipase D
EC numbers: 3.1.4.54 (N-acetylphosphatidylethanolamine-hydrolyzing phospholipase D)
Source identifiers: MetaCyc RXN-20550
MetaNetX MNXR164899
